A KEGG ortholog group

## Functional classification
  KEGG Orthology (KO) > Brite Hierarchies > Protein families: signaling and cellular processes > Secretion system
  Secretion system > Sec (secretion) system > Prokaryotic Sec-SRP core components

This ortholog is preprotein translocase subunit SecG.
KEGG ortholog K22228
Symbol: secG, sec61beta

## Cross-references
  TC: 3.A.5.7

## References
  Egea PF and Stroud RM. Lateral opening of a translocon upon entry of protein suggests the mechanism of insertion into membranes. Proc Natl Acad Sci U S A 107:17182-7 (2010) PMID:20855604
